# Neuroendocrine convertase 2 (gene PCSK2, UniProt P16519, HMDBP13578); also called NEC 2, KEX2-like endoprotease 2, Prohormone convertase 2, Proprotein convertase 2, PC2

Organism: Homo sapiens
EC: 3.4.21.94
Specific function: Involved in the processing of hormone and other protein precursors at sites comprised of pairs of basic amino acid residues. Responsible for the release of glucagon from proglucagon in pancreatic A cells.
Domains: P_proprotein (PF01483), Peptidase_S8 (PF00082), S8_pro-domain (PF16470)

## Associated metabolites
Glucagon

## Gene Ontology
Biological process: protein processing; peptide hormone processing; enkephalin processing; protein autoprocessing; islet amyloid polypeptide processing; insulin processing; nervous system development; proteolysis
Cellular component: dendrite; membrane; neuron projection; extracellular space; intracellular membrane-bounded organelle; perikaryon; transport vesicle; secretory granule; nucleoplasm
Molecular function: serine-type endopeptidase activity

## References
PMID 14702039, PMID 15489334, PMID 11780052, PMID 16959974, PMID 9287128, PMID 2154467, PMID 1594602, PMID 7983775, PMID 28719828